11 reactions in ModelSEED biochemistry, ordered through shared intermediates.

1. 8 Isopentenyldiphosphate + Farnesyldiphosphate => 8 PPi + all-trans-undecaprenyl diphosphate
  Trans-decaprenyltranstransferase, rxn25383; EC 2.5.1.-, 2.5.1.M1
2. H+ + 1-4-Dihydroxy-2-naphthoate + all-trans-undecaprenyl diphosphate => CO2 + PPi + DMKH2-11
  RXN-9359.c, rxn21347; EC 2.5.1.74
3. S-Adenosyl-L-methionine + DMKH2-11 <=> S-Adenosyl-homocysteine + H+ + MKH2-11
  RXN-9362.c, rxn25519; EC 2.1.1.163
4. (nothing) => Chorismate
  unnamed reaction, rxn45134; EC 5.4.4.2
5. Chorismate <=> Isochorismate
  chorismate hydroxymutase, rxn01258; EC 5.4.4.2, 5.4.99.6; dG'0 0.2 +/- 0.1 kcal/mol (openTECR)
6. 2-Oxoglutarate + H+ + Isochorismate <=> CO2 + 2-Succinyl-5-enolpyruvyl-6-hydroxy-3-cyclohexene-1-carboxylate
  2-succinyl-5-enolpyruvyl-6-hydroxy-3-cyclohexene-1-carboxylate synthase, rxn11702; EC 2.2.1.9
7. 2-Succinyl-5-enolpyruvyl-6-hydroxy-3-cyclohexene-1-carboxylate => Pyruvate + SHCHC
  2-succinyl-6-hydroxy-2,4-cyclohexadiene-1-carboxylate synthase, rxn11703; EC 4.2.99.20
8. SHCHC => H2O + Succinylbenzoate
  (1R,6R)-6-hydroxy-2-succinylcyclohexa-2,4-diene-1-carboxylate hydrolyase (2-succinylbenzoate-forming), rxn02832; EC 4.2.1.113
9. ATP + CoA + Succinylbenzoate <=> PPi + AMP + Succinylbenzoyl-CoA
  O-Succinylbenzoate:CoA ligase (AMP-forming), rxn02831; EC 6.2.1.26; dG'0 -3.2 +/- 1.6 kcal/mol (dGPredictor)
10. H+ + Succinylbenzoyl-CoA => H2O + 1,4-Dihydroxy-2-naphthoyl-CoA
  4-(2-carboxyphenyl)-4-oxobutanoyl-CoA dehydratase (cyclizing), rxn05024; EC 4.1.3.36
11. H2O + 1,4-Dihydroxy-2-naphthoyl-CoA => CoA + H+ + 1-4-Dihydroxy-2-naphthoate
  1,4-dihydroxy-2-naphthoyl-CoA hydrolase, rxn05023; EC 3.1.2.28; dG'0 -6.9 +/- 0.4 kcal/mol (eQuilibrator)

The MetaCyc pathway above is superpathway of menaquinol-11 biosynthesis.
Classes: Menaquinol Biosynthesis; Quinol and Quinone Biosynthesis; Cofactor, Prosthetic Group, Electron Carrier, and Vitamin Biosynthesis
Contains: 2-carboxy-1,4-naphthoquinol biosynthesis; all trans undecaprenyl diphosphate biosynthesis; menaquinol-11 biosynthesis